28-nortyphasterol (cpd39724) in ModelSEED biochemistry

formula C27H46O4, charge 0; SMILES CC(C)C[C@@H](O)[C@H](O)[C@@H](C)[C@H]1CC[C@H]2[C@@H]3CC(=O)[C@H]4C[C@H](O)CC[C@]4(C)[C@H]3CC[C@]12C; InChIKey LEHNWZXASREXJG-GZKOXJRBSA-N

Synonyms: 28-norTY

MetaCyc CPD-25285; ChEBI 188994

Formed in:
- 2 O2 + 6-deoxo-28-nortyphasterol + 2 reduced [NADPH--hemoprotein reductase] <=> 3 H2O + 2 H+ + 28-nortyphasterol + 2 oxidized [NADPH--hemoprotein reductase] (rxn56864)
- O2 + 6alpha-hydroxy-28-nortyphasterol + reduced [NADPH--hemoprotein reductase] <=> 2 H2O + H+ + 28-nortyphasterol + oxidized [NADPH--hemoprotein reductase] (rxn56866)
Consumed in:
- O2 + Reduced flavin + 28-nortyphasterol <=> H2O + H+ + Flavin + 28-norcastasterone (rxn57151)
- Acceptor + 28-nortyphasterol <=> Donor-H2 + 6-dehydro-28-norteasterone (rxn59016)